RRP12 (Homo sapiens): relations recorded in Comparative Toxicogenomics Database
Pathway Commons computed the links between genes from records about chemicals. Many just mean that two genes share a chemical or a treatment in the cited papers.

RRP12 has its expression controlled by INS [PMID 28628672].
RRP12 has its state changed by OGA.
RRP12 is affected by 17beta-estradiol [PMID 23019147, 31614463, 32622090]; 17beta-hydroxy-17-methylestra-4,9,11-trien-3-one [PMID 16751804]; 2,3,7,8-tetrachlorodibenzodioxine [PMID 22903824]; 2-palmitoylglycerol [PMID 37199045]; 3-isobutyl-1-methyl-7H-xanthine [PMID 28628672]; 4,4'-sulfonyldiphenol [PMID 34186270]; 5-aza-2'-deoxycytidine [PMID 23300844]; FR900359 [PMID 37730182]; N(alpha)-methyl-L-tryptophan [PMID 31054353]; aflatoxin B1 [PMID 22100608, 27153756]; all-trans-retinoic acid [PMID 23724009]; alpha phellandrene [PMID 25075043]; aristolochic acid A [PMID 33212167]; azoxystrobin [PMID 33512557]; benzo[a]pyrene [PMID 27901495]; benzo[a]pyrene diol epoxide I [PMID 20018196]; bisphenol A [PMID 21786754, 25181051, 28628672, 30903817]; bisphenol F [PMID 28628672]; cadmium dichloride [PMID 26472689]; caffeine [PMID 35688186]; cisplatin [PMID 23300844, 25596134, 27594783]; clodronic acid [PMID 25596134]; colforsin daropate hydrochloride [PMID 16751804]; copper(II) sulfate [PMID 19549813]; cyclosporin A [PMID 20106945, 25562108, 25596134].
RRP12 is affected by dexamethasone [PMID 28628672]; dicrotophos [PMID 28302478]; dioxygen [PMID 25596134]; enzyme inhibitor [PMID 23301498]; exemestane [PMID 17254854]; folic acid [PMID 24657277]; genistein [PMID 23019147]; hydroquinone [PMID 31256213]; ibuprofen [PMID 25596134]; ifosfamide [PMID 25596134]; indometacin [PMID 28628672]; ivermectin [PMID 32959892]; methotrexate [PMID 24657277]; methylisothiazolinone [PMID 31629900]; nickel atom [PMID 25583101]; paracetamol [PMID 22230336, 26690555, 32479839, 33387578]; perfluorononanoic acid [PMID 32588087]; perfluorooctanoic acid [PMID 26879310]; phenobarbital [PMID 19159669]; potassium chromate [PMID 22714537]; quercetin [PMID 35688186]; ribonucleotide; rotenone [PMID 33512557]; silicon dioxide [PMID 25895662]; sunitinib [PMID 31533062].
RRP12 is affected by thapsigargin [PMID 29453283]; urethane [PMID 28818685]; valproic acid [PMID 17292431, 25979313].